Cisplatin
Homo, Comparative Toxicogenomics Database, MeSH D002945

Effects on cell and tissue processes:
- IGF2 protein inhibits the reaction [Cisplatin results in increased apoptotic process], in Myoblasts, Skeletal, Cell Line, Tumor (PMID 12192598)
